# SARM1
Type: protein
Organism: Homo sapiens
Identifier: Q6SZW1
Protein name: NAD(+) hydrolase SARM1

Curated causal relations that act on it:
- MAPK8 (Mitogen-activated protein kinase 8) down-regulates the activity of SARM1 by phosphorylation at Ser548 (AAREMLHsPLPCTGG).
  Evidence (PMID 30333228): C-Jun N-terminal kinase (JNK)-mediated phosphorylation of SARM1 regulates NAD+ cleavage activity to inhibit mitochondrial respiration Here, we report that NAD+ cleavage activity of SARM1 is regulated by its own phosphorylation at serine 548. The phosphorylation of SARM1 was mediated by c-jun N-terminal kinase (JNK) under oxidative stress conditions, resulting in inhibition of mitochondrial respiration concomitant with enhanced activity of NAD+ cleavage. Nonphosphorylatable mutation of Ser-548 or treatment with a JNK inhibitor decreased SARM1 activity.